Reaction: H2O + 7-Ethyl-10-[4-(1-piperidino)-1-amino]-carbonyloxycamptothecin <-> SN-38 + 4-Amino-1-piperidinecarboxylic acid (SABIO-RK)

Homo sapiens: carboxylesterase (EC 3.1.1.1), CES2 (Q4G0E9). Source: Hydrolysis of irinotecan and its oxidative metabolites, 7-ethyl-10-[4-N-(5-aminopentanoic acid)-1-piperidino] carbonyloxycamptothecin and 7-ethyl-10-[4-(1-piperidino)-1-amino]-carbonyloxycamptothecin, by human carboxylesterases CES1A1, CES2, and a newly expressed carboxylesterase isoenzyme, CES3 (PMID 15100172).
  7-Ethyl-10-[4-(1-piperidino)-1-amino]-carbonyloxycamptothecin + H2O => SN-38 + 4-Amino-1-piperidinecarboxylic acid; tissue liver; rate law Michaelis-Menten; pH 7, 37 °C; Km(7-Ethyl-10-[4-(1-piperidino)-1-amino]-carbonyloxycamptothecin) 3.2e-06 ± 2e-07 M, concentration(7-Ethyl-10-[4-(1-piperidino)-1-amino]-carbonyloxycamptothecin) 0 to 0.0002 M, kcat/Km(7-Ethyl-10-[4-(1-piperidino)-1-amino]-carbonyloxycamptothecin) 83.33 M^-1 s^-1, kcat 0.0002667 ± 3.333e-06 s^-1
Homo sapiens: carboxylesterase (EC 3.1.1.1), CES1A1a (Q6LAP9). Source: Hydrolysis of irinotecan and its oxidative metabolites, 7-ethyl-10-[4-N-(5-aminopentanoic acid)-1-piperidino] carbonyloxycamptothecin and 7-ethyl-10-[4-(1-piperidino)-1-amino]-carbonyloxycamptothecin, by human carboxylesterases CES1A1, CES2, and a newly expressed carboxylesterase isoenzyme, CES3 (PMID 15100172).
  H2O + 7-Ethyl-10-[4-(1-piperidino)-1-amino]-carbonyloxycamptothecin => 4-Amino-1-piperidinecarboxylic acid + SN-38; tissue liver; rate law Michaelis-Menten; pH 7, 37 °C; concentration(7-Ethyl-10-[4-(1-piperidino)-1-amino]-carbonyloxycamptothecin) 0 to 0.0002 M, Km(7-Ethyl-10-[4-(1-piperidino)-1-amino]-carbonyloxycamptothecin) 8e-05 ± 6e-06 M, kcat/Km(7-Ethyl-10-[4-(1-piperidino)-1-amino]-carbonyloxycamptothecin) 0.3833 M^-1 s^-1, kcat 3e-05 ± 1e-06 s^-1
Homo sapiens: carboxylesterase (EC 3.1.1.1), CES3 (Q6UWW8). Source: Hydrolysis of irinotecan and its oxidative metabolites, 7-ethyl-10-[4-N-(5-aminopentanoic acid)-1-piperidino] carbonyloxycamptothecin and 7-ethyl-10-[4-(1-piperidino)-1-amino]-carbonyloxycamptothecin, by human carboxylesterases CES1A1, CES2, and a newly expressed carboxylesterase isoenzyme, CES3 (PMID 15100172).
  H2O + 7-Ethyl-10-[4-(1-piperidino)-1-amino]-carbonyloxycamptothecin => 4-Amino-1-piperidinecarboxylic acid + SN-38; tissue liver; rate law Michaelis-Menten; recombinant; pH 7, 37 °C; kcat 4.333e-06 ± 1.667e-07 s^-1, Km(7-Ethyl-10-[4-(1-piperidino)-1-amino]-carbonyloxycamptothecin) 0.00046 ± 5e-05 M, concentration(7-Ethyl-10-[4-(1-piperidino)-1-amino]-carbonyloxycamptothecin) 0 to 0.0002 M, kcat/Km(7-Ethyl-10-[4-(1-piperidino)-1-amino]-carbonyloxycamptothecin) 0.009333 M^-1 s^-1